Possible Homo sapiens genes, matched automatically to the figure's text: SRC, MOS, RUNX1

Caption: lncRNA regulates adipocyte differentiation through MAPK-related signaling pathway
Paper: The Function and Mechanism of Long Noncoding RNAs in Adipogenic Differentiation. Junhao Chen, et al. Genes (Basel). 2024 Jul;15(7). PMC11275360, F5
Pathway figure: Function and Mechanism of Long Noncoding RNAs in Adipogenic Differentiation
